Nilotinib-resistant KIT mutants

Organism: Homo sapiens
Source: Reactome R-HSA-9669926

Nilotinib is a type II tyrosine kinase inhibitor currently in clinical trials for treatment of KIT-mutant cancers, and shows variable effectiveness against mutations in exon 11, 13, 17 and 18. Nilotinib is ineffective against the gatekeeper mutation T670I (Kissova et al, 2016; Guo et al, 2007; Roberts et al, 2007; Serrano et al, 2019).
PMID: 30792533, 27527414, 17699867, 28478525, 17363509

Part of: Drug resistance of KIT mutants

Steps:

1. Nilotinib-resistant KIT mutants do not bind nilotinib
Failed reaction: it does not take place, and no products form. Normal inputs: nilotinib resistant KIT mutants [plasma membrane] + AMN107 [cytosol]
A number of secondary mutations that arise in mutated KIT receptors confer resistance to nilotinib. This is particularly true for the 'gate-keeper' mutation T760I that increases the affinity of the receptor for ATP, rendering it less susceptible to ATP-competitive inhibitors (Kissova et al, 2016; Serrano et al, 2019; Guo et al, 2007; Roberts et al, 2007; reviewed in Klug et al, 2018; Roskoski, 2018).
Where:
  nilotinib resistant KIT mutants = any of c-KIT {L-alanine 829 mutated}, c-KIT {L-aspartic acid 816 mutated}, c-KIT {L-aspartic acid 820 mutated}, c-KIT {L-threonine 670 mutated}, c-KIT {L-valine 654 mutated}
  AMN107 = nilotinib [Guide to Pharmacology:5697]
PMID: 30792533, 29704617, 27527414, 17699867, 17363509, 29964125

Genes (1): KIT